Cranial skeletal system development enabled by brf2 Drer
Organism: Danio rerio
Type: Gene Ontology causal activity model
Gene products: brf2

Activities:
1. activity of brf2 [mutant phenotype: PMID 40229899]
   is causally upstream of or within swimming [mutant phenotype: PMID 40229899]

2. activity of brf2 [mutant phenotype: PMID 40229899]
   is causally upstream of or within startle response [mutant phenotype: PMID 40229899]

3. activity of brf2 [mutant phenotype: PMID 40229899]
   is causally upstream of or within cranial skeletal system development [mutant phenotype: PMID 40229899]